Possible Homo sapiens genes, matched automatically to the figure's text: KIF7, GAS1, BOC, RUNX2, SUFU, SMO, RAC1, RHOA

Caption: Overview of the Hh signalling pathway in vertebrates. A) Activated canonical Hh signalling pathway involves [] Hh ligands binds to PTCH1 [] leading to its internalisation and proteolytic degradation, which activates SMO []. The phosphorylation of SMO causes a conformational change that promotes its stabilisation and translocation to the primary cilium, where it stimulates Gi protein activity []. SMO activity in the primary cilium allows the release of sequestered GLI (GLI2/3) from an inhibitory complex with SUFU (5; mediated by KIF7) and [] the active full length transcriptional activator GLI2/3 relocate to the nucleus to [] regulate the expression of Hh target genes, including GLI1, PTCH1, and RUNX2 []. B) Examples of the SMO-dependent non-canonical activation of Hh signalling pathway. C) Activation of GLI1 via cross-talk with other pathways, e.g. TGFβ and MAPK/ERK signalling pathways. D) The structure of the primary cilium. Abbreviations: Hh, Hedgehog; P, phosphorylation; SMO, Smoothened; PTCH1, Patched1; Cdon/Cdo, cell adhesion molecule-related/down-regulated by oncogenes; Gas1, growth arrest-specific gene1; Boc, brother of Cdon; SUFU, suppressor of fused; KIF7, kinesin family member7 motor protein; IFT complex, intraflagellar transport A and B; RUNX2, runt-related transcription factor 2; GLI1, glioma-associated oncogene homolog 1; MEK, mitogen-activated protein kinase; ERK, extracellular signal-regulated protein kinases; TGFβ, transforming growth factor beta; PI3K, phosphoinositide 3-kinase; PLA2, cytosolic phospholipase A subclass 2. [Created with BioRender.com].
Paper: From mesenchymal niches to engineered in vitro model systems: Exploring and exploiting biomechanical regulation of vertebrate hedgehog signalling. Fatmah I. Ghuloum, et al. Mater Today Bio. 2022 Dec 15;17:100502. PMC9707069, F2
Pathway figure: From mesenchymal niches to engineered in vitro model systems: Exploring and exploiting biomechanical regulation of vertebrate hedgehog signalling
